Afzelechin (cpd06215) in ModelSEED biochemistry

formula C15H14O5, charge 0, mass 274.0; SMILES Oc1ccc([C@H]2Oc3cc(O)cc(O)c3C[C@@H]2O)cc1; InChIKey RSYUFYQTACJFML-DZGCQCFKSA-N

Synonyms: (+)-afzelechin; (2R,3S)-afzelechin; 3,5,7,4'-Tetrahydroxyflavan; 3,5,7,4'-tetrahydroxyflavan

KEGG C09320; MetaCyc CPD-1962

Formed in:
- NADPH + H+ + cis-3,4-Leucopelargonidin => H2O + NADP + Afzelechin (rxn04466, EC 1.17.1.3)
Consumed in:
- NADP + Afzelechin => NADPH + cis-3,4-Leucopelargonidin (rxn30793)
- Cianidanol + Afzelechin <=> CPD-1981 (rxn30795)
- 2 NADP + Afzelechin <=> 2 NADPH + 2 H+ + Pelargonidin (rxn35648, EC 1.3.1.77)
- 2 NAD + Afzelechin <=> 2 NADH + 2 H+ + Pelargonidin (rxn35649, EC 1.3.1.77)